Organism: Ralstonia pickettii (strain 12J)

Sub-pathway: L-tryptophan from chorismate
Step 2 of 5: Anthranilate phosphoribosyltransferase, gene trpD (Rpic_3126), UniProt B2UDK8, EC 2.4.2.18
  N-(5-phospho-beta-D-ribosyl)anthranilate + diphosphate = 5-phospho-alpha-D-ribose 1-diphosphate + anthranilate [RHEA:11768]
  Cofactors: Mg(2+)
  Evidence for the pathway: by sequence model
Step 3 of 5: N-(5'-phosphoribosyl)anthranilate isomerase, gene trpF (Rpic_2138), UniProt B2U6Z0, EC 5.3.1.24
  N-(5-phospho-beta-D-ribosyl)anthranilate = 1-(2-carboxyphenylamino)-1-deoxy-D-ribulose 5-phosphate [RHEA:21540]
  Evidence for the pathway: by sequence model
Step 4 of 5: Indole-3-glycerol phosphate synthase, gene trpC (Rpic_3127), UniProt B2UDK9, EC 4.1.1.48
  1-(2-carboxyphenylamino)-1-deoxy-D-ribulose 5-phosphate + H(+) = (1S,2R)-1-C-(indol-3-yl)glycerol 3-phosphate + CO2 + H2O [RHEA:23476]
  Evidence for the pathway: by sequence model
Step 5 of 5: Tryptophan synthase alpha chain, gene trpA (Rpic_2135), UniProt B2U6Y7, EC 4.2.1.20
  (1S,2R)-1-C-(indol-3-yl)glycerol 3-phosphate + L-serine = D-glyceraldehyde 3-phosphate + L-tryptophan + H2O [RHEA:10532]
  Function: The alpha subunit is responsible for the aldol cleavage of indoleglycerol phosphate to indole and glyceraldehyde 3-phosphate.
  Evidence for the pathway: by sequence model

Pathway: L-tryptophan biosynthesis (amino-acid biosynthesis) in Ralstonia pickettii (strain 12J).
